Organism: Chlamydia pneumoniae (Chlamydophila pneumoniae)

Sub-pathway: L-homoserine from L-aspartate
Step 1 of 3: Aspartokinase, gene lysC (CPn_1049), UniProt Q9Z6L0, EC 2.7.2.4
  L-aspartate + ATP = 4-phospho-L-aspartate + ADP [RHEA:23776]

Pathway: L-methionine biosynthesis via de novo pathway (amino-acid biosynthesis) in Chlamydia pneumoniae (Chlamydophila pneumoniae).
